Pyruvate Metabolism in Escherichia coli IHE3034
Subsystem of iECOK1_1307, a genome-scale metabolic model of Escherichia coli IHE3034. It holds 11 reactions and 26 genes.

1. Acetate kinase, EC 2.7.2.15, 2.7.2.1
   Acetate + ATP ⇌ Acetyl phosphate + ADP  (cytosol)
   Genes: tdcD or ackA or purT

2. Phosphotransacetylase, EC 2.3.1.8
   Acetyl-CoA + Phosphate ⇌ Acetyl phosphate + CoA  (cytosol)
   Genes: pta or pta

3. Acetyl-CoA synthetase, EC 6.2.1.1
   Acetate + ATP + CoA → Acetyl-CoA + AMP + Diphosphate  (cytosol)
   Genes: acsA

4. Acetaldehyde dehydrogenase (acetylating), EC 1.2.1.10
   Acetaldehyde + CoA + NAD+ ⇌ Acetyl-CoA + H+ + NADH  (cytosol)
   Genes: adhE

5. Pyruvate synthase
   CoA + 2 Flavodoxin semi oxidized + Pyruvate ⇌ Acetyl-CoA + CO2 + 2 Flavodoxin reduced + H+  (cytosol)
   Genes: (fldA and ydbK) or (fldB and ydbK)

6. Alcohol dehydrogenase (ethanol), EC 1.1.1.71, 1.1.1.1
   Ethanol + NAD+ ⇌ Acetaldehyde + H+ + NADH  (cytosol)
   Genes: ECOK1_1635 or adhE or adhC

7. D-lactate dehydrogenase, EC 1.1.1.28
   D-Lactate + NAD+ ⇌ H+ + NADH + Pyruvate  (cytosol)
   Genes: dld or ldhA

8. Pyruvate formate lyase, EC 2.3.1.54
   CoA + Pyruvate → Acetyl-CoA + Formate  (cytosol)
   Genes: (pflA and pflB) or (ECOK1_4423 and ECOK1_4424) or ((pflA and pflB) and grcA)

9. Formate-hydrogen lyase
   Formate + H+ → CO2 + Hydrogen  (cytosol)
   Genes: fdhF and (hycG and hycF and hycE and hycD and hycC and hycB) Closed in the default model.

10. Pyruvate flavodoxin oxidoreductase, EC 1.2.7.-, 1.2.7.1
   CoA + Flavodoxin (oxidized) - obsolete + H+ + Pyruvate → Acetyl-CoA + CO2 + Flavodoxin (reduced) - obsolete  (cytosol)
   Genes: (fldA and ydbK) or (fldB and ydbK)

11. Oxaloacetate decarboxylase, EC 4.1.1.3, 1.1.1.38, 1.1.1.40
   H+ + Oxaloacetate → CO2 + Pyruvate  (cytosol)
   Genes: eda

Genes: adhE, tdcD, ackA, purT, acsA, ECOK1_1635, adhC, fdhF, hycG, hycF, hycE, hycD, hycC, hycB, dld, ldhA, eda, pflA, pflB, ECOK1_4423, ECOK1_4424, grcA, fldA, ydbK, fldB, pta